ESCRT-II complex
Type: complex
Organism: Homo sapiens
Identifier: SIGNOR-C608
Members: VPS25, VPS36, SNF8

Curated causal relations that act on it:
ESCRT-I complex, VPS37A-UBAP1 variant (complex: UBAP1, VPS28, TSG101, VPS37A) up-regulates the quantity of ESCRT-II complex (complex) by binding.
  Evidence (PMID 22361144; Homo sapiens): At the opposite end of the ESCRT-I rod, Vps28 binds to the GLUE domain of the ESCRT-II protein Vps36/Eap45 and thereby interacts with the ESCRT-II complex. In addition to cargo sorting, ESCRT-I together with ESCRT-II is capable of budding membranes into the lumen of giant unilamellar vesicles. The rigid architecture and size of ESCRT-I and ESCRT-II (see below) may help to stabilize the bud neck of a growing vesicle.

SNF8 (Vacuolar-sorting protein SNF8) is a component of ESCRT-II complex (complex).
  Evidence (PMID 18539118; Homo sapiens): ESCRT-II plays a pivotal role in receptor downregulation and multivesicular body biogenesis and is conserved from yeast to humans. The crystal structures of two human ESCRT-II complex structures have been determined at 2.6 and 2.9 A resolution, respectively. The complex has three lobes and contains one copy each of VPS22 and VPS36 and two copies of VPS25. . Hydrodynamic analysis shows that intact ESCRT-II has a compact, closed conformation. ESCRT-II binds to the ESCRT-I VPS28 C-terminal domain subunit through a helix immediately C-terminal to the VPS36-GLUE domain. ESCRT-II is targeted to endosomal membranes by the lipid-binding activities of both the Vps36 GLUE domain and the first helix of Vps22.

VPS25 (Vacuolar protein-sorting-associated protein 25) is a component of ESCRT-II complex (complex).
  Evidence (PMID 18539118; Homo sapiens): ESCRT-II plays a pivotal role in receptor downregulation and multivesicular body biogenesis and is conserved from yeast to humans. The crystal structures of two human ESCRT-II complex structures have been determined at 2.6 and 2.9 A resolution, respectively. The complex has three lobes and contains one copy each of VPS22 and VPS36 and two copies of VPS25. . Hydrodynamic analysis shows that intact ESCRT-II has a compact, closed conformation. ESCRT-II binds to the ESCRT-I VPS28 C-terminal domain subunit through a helix immediately C-terminal to the VPS36-GLUE domain. ESCRT-II is targeted to endosomal membranes by the lipid-binding activities of both the Vps36 GLUE domain and the first helix of Vps22.

VPS36 (Vacuolar protein-sorting-associated protein 36) is a component of ESCRT-II complex (complex).
  Evidence (PMID 18539118; Homo sapiens): ESCRT-II plays a pivotal role in receptor downregulation and multivesicular body biogenesis and is conserved from yeast to humans. The crystal structures of two human ESCRT-II complex structures have been determined at 2.6 and 2.9 A resolution, respectively. The complex has three lobes and contains one copy each of VPS22 and VPS36 and two copies of VPS25. . Hydrodynamic analysis shows that intact ESCRT-II has a compact, closed conformation. ESCRT-II binds to the ESCRT-I VPS28 C-terminal domain subunit through a helix immediately C-terminal to the VPS36-GLUE domain. ESCRT-II is targeted to endosomal membranes by the lipid-binding activities of both the Vps36 GLUE domain and the first helix of Vps22.